lanreotide
Rattus norvegicus, Comparative Toxicogenomics Database, MeSH C060347

Interactions in context:
- [Diethylnitrosamine co-treated with lanreotide] results in increased activity of CASP3 protein (PMID 19874807)
- lanreotide promotes the reaction [Diethylnitrosamine results in increased expression of CDKN1A mRNA] (PMID 19874807)
- lanreotide inhibits the reaction [Diethylnitrosamine results in increased expression of FLT1 mRNA] (PMID 19874807)
- lanreotide inhibits the reaction [Diethylnitrosamine results in increased expression of NFKB1 protein] (PMID 19874807)
- [Diethylnitrosamine co-treated with lanreotide] results in increased expression of SSTR2 mRNA (PMID 19874807)
- [Diethylnitrosamine co-treated with lanreotide] results in increased expression of SSTR3 mRNA (PMID 19874807)
- [Diethylnitrosamine co-treated with lanreotide] results in increased expression of SSTR5 mRNA (PMID 19874807)
- lanreotide inhibits the reaction [Diethylnitrosamine results in increased expression of TP53 mRNA] (PMID 19874807)
